Candidate Homo sapiens genes, from OCR of the figure and alias matching: PDGFRA, ERBB2, CDK6, CDK4, EGFR, NF1, BRAF, MYC, CDK2, MDM2, TSC2, TSC1, MTOR, MDM4, PTEN

Caption: Core signalling pathways implicated in paediatric high-grade glioma depicting the types of mutations affecting different signalling components and associated targeted therapy inhibitors. (A) Constitutively activated receptor tyrosine kinase (RTK), RAS-activated MAPK/ERK and PI3K/AKT/mTOR signalling pathways; (B) p53-regulated retinoblastoma (RB) signalling pathway. Figure 2A adapted with permission from Mueller et al., 2020 (42).
Paper: Molecular Genetics and Targeted Therapies for Paediatric High-grade Glioma. KATHRINE S. RALLIS, et al. Cancer Genomics Proteomics. 2022 Jul-Aug;19(4):390-414. PMC9247880, F2
Pathway figure: Molecular Genetics and Targeted Therapies for Paediatric High-grade Glioma
